# PhoB regulon

Organism: Thermotogales bacterium TBF 19.5.1
Source: RegPrecise 3
Regulator type: Transcription factor
Regulation mode: activator
Size: 7 genes in 1 operons
Method: comparative genomics reconstruction; positions are relative to the first gene's start codon

Regulated operons:
Operon pstS-pstC-pstA-pstB-phoU-phoB-phoR
  Site: ATAAAAA-(3)-CCTAATA at -79 (score 6)
  pstS (Kole_0711): Phosphate ABC transport system, substrate-binding protein
  pstC (Kole_0710): Phosphate ABC transport system, permease protein 1
  pstA (Kole_0709): Phosphate ABC transport system, permease protein 2
  pstB (Kole_0708): Phosphate ABC transport system, ATP-binding protein
  phoU (Kole_0707): Regulator of phosphate transport
  phoB (Kole_0706): Phosphate starvation responsive two-component system, responsive regulator
  phoR (Kole_0705): Phosphate starvation responsive two-component system, sensor kinase

Biological process: Phosphate metabolism
Effector: Inorganic phosphate
Regulator family: OmpR
Regulator locus tag: Kole_0706
Regulog: PhoB - Thermotogales
